Rbp2, retinol binding protein 2, cellular (Mus musculus)

Lipid-related gene in the LIPID MAPS Proteome Database (LMP000956). Gene ID 19660. UniProt Q059R7.

Synonyms: Crbp-2; CrbpII; Rbp-2
Map Location: 9 E3.3 9 51.37 cM
Similarity: Belongs to the calycin superfamily. Fatty-acid binding protein (FABP) family.
GO function: retinoid binding (TAS); retinol binding (IEA); transporter activity (IEA)
GO process: retinoid metabolic process (TAS)
GO component: cytosol (IEA)
Domains: Calycin; Calycin-like; Cytosolic fatty-acid binding; Lipocalin/cytosolic fatty-acid binding domain